Type: synthetic organic

Targets:
1. GABAA receptor α1 subunit [GABRA1] (agonist, partial agonist; pKi 9.0; human; PMID 9651158)
2. GABAA receptor α2 subunit [GABRA2] (agonist, partial agonist; pKi 8.4; human; PMID 9651158)
3. GABAA receptor α3 subunit [GABRA3] (agonist, full agonist; pKi 8.4; human; PMID 9651158)
4. GABAA receptor α5 subunit [GABRA5] (agonist, partial agonist; pKi 8.4; human; PMID 9651158)

Ligand: ZK93423